Reactions and enzymes of one metabolic pathway
1. L-alanine + 5-oxooctanal = 8-aminooctan-4-one + pyruvate
   enzyme:  (EC 2.6.1)
   note: natural substrates
   ids: MetaCyc RXN-13523
2. gamma-coniceine + reduced two electron carrier + dioxygen = 5-hydroxy-gamma-coniceine + oxidized electron carrier + H2O + H+
   enzyme:  (EC 1.14.99)
   note: natural substrates, generic
   ids: MetaCyc RXN-13524
3. gamma-coniceine + dioxygen + reduced two electron carrier = conhydrinone + H2O + oxidized electron carrier
   enzyme:  (EC 1.14.99)
   note: natural substrates, generic
   ids: MetaCyc RXN-13525
4. conhydrine + oxidized electron carrier = conhydrinone + reduced two electron carrier
   enzyme:  (EC 1.1.99)
   note: natural substrates, generic
   ids: MetaCyc RXN-13526
5. pseudo-conhydrine + oxidized electron carrier = 5-hydroxy-gamma-coniceine + reduced two electron carrier + H+
   enzyme:  (EC 1.5.5)
   note: natural substrates, generic
   ids: MetaCyc RXN-13527
6. S-adenosyl-L-methionine + coniine = H+ + methylconiine + S-adenosyl-L-homocysteine
   enzyme:  (EC 2.1.1)
   note: natural substrates
   ids: MetaCyc RXN-8983
7. 8-aminooctan-4-one = gamma-coniceine + H2O
   enzyme: no enzyme assigned
   note: natural substrates
   ids: MetaCyc RXN-8981
8. gamma-Coniceine + NADPH + H+ <=> Coniine + NADP+
   enzyme:  (EC 1.5.1)
   note: natural substrates
   ids: KEGG R08510; MetaCyc RXN-8982
Gene names in square brackets are Swiss-Prot proteins with that EC number.

Pathway: gamma-coniciene and coniine biosynthesis (MetaCyc pathway; reactions matched in BKMS-react)